Organism: Homo sapiens
Category: Metabolite Pathway / Drug Action

## Compounds and other labels in the diagram
Troleandomycin

Pathway: Troleandomycin Drug Metabolism Action Pathway (SMP0144935, PW146603)